Pathway: adenosylcobalamin biosynthesis
Organism: Pseudomonas putida (strain W619)

Class: Cofactor biosynthesis

Member: Cobyric acid synthase, gene cobQ (PputW619_1236), UniProt B1J1N6
  Function: Catalyzes amidations at positions B, D, E, and G on adenosylcobyrinic A,C-diamide. NH(2) groups are provided by glutamine, and one molecule of ATP is hydrogenolyzed for each amidation.
  Evidence for the pathway: by sequence model

Sub-pathway: precorrin-2 from uroporphyrinogen III
Step 1 of 1: Siroheme synthase, gene cysG (PputW619_3403), UniProt B1JBD9, EC 2.1.1.107, 1.3.1.76, 4.99.1.4
  uroporphyrinogen III + 2 S-adenosyl-L-methionine = precorrin-2 + 2 S-adenosyl-L-homocysteine + H(+) [RHEA:32459]
  precorrin-2 + NAD(+) = sirohydrochlorin + NADH + 2 H(+) [RHEA:15613]
  siroheme + 2 H(+) = sirohydrochlorin + Fe(2+) [RHEA:24360]
  Function: Multifunctional enzyme that catalyzes the SAM-dependent methylations of uroporphyrinogen III at position C-2 and C-7 to form precorrin-2 via precorrin-1. Then it catalyzes the NAD-dependent ring dehydrogenation of precorrin-2 to yield sirohydrochlorin. Finally, it catalyzes the ferrochelation of sirohydrochlorin to yield siroheme.
  Evidence for the pathway: by sequence model

Sub-pathway: sirohydrochlorin from precorrin-2
Step 1 of 1: Siroheme synthase, gene cysG (PputW619_3403), UniProt B1JBD9, EC 2.1.1.107, 1.3.1.76, 4.99.1.4
  uroporphyrinogen III + 2 S-adenosyl-L-methionine = precorrin-2 + 2 S-adenosyl-L-homocysteine + H(+) [RHEA:32459]
  precorrin-2 + NAD(+) = sirohydrochlorin + NADH + 2 H(+) [RHEA:15613]
  siroheme + 2 H(+) = sirohydrochlorin + Fe(2+) [RHEA:24360]
  Evidence for the pathway: by sequence model

Sub-pathway: cob(II)yrinate a,c-diamide from sirohydrochlorin (anaerobic route)
Step 6 of 10: Cobalt-precorrin-5B C(1)-methyltransferase, gene cbiD (PputW619_4621), UniProt B1J5X5, EC 2.1.1.195
  Co-precorrin-5B + S-adenosyl-L-methionine = Co-precorrin-6A + S-adenosyl-L-homocysteine [RHEA:26285]
  Evidence for the pathway: by sequence model

Sub-pathway: adenosylcobalamin from cob(II)yrinate a,c-diamide
Step 7 of 7: Adenosylcobinamide-GDP ribazoletransferase, gene cobS (PputW619_1240), UniProt B1J1P0, EC 2.7.8.26
  alpha-ribazole + adenosylcob(III)inamide-GDP = adenosylcob(III)alamin + GMP + H(+) [RHEA:16049]
  alpha-ribazole 5'-phosphate + adenosylcob(III)inamide-GDP = adenosylcob(III)alamin 5'-phosphate + GMP + H(+) [RHEA:23560]
  Cofactors: Mg(2+)
  Location: Cell inner membrane; Multi-pass membrane protein
  Function: Joins adenosylcobinamide-GDP and alpha-ribazole to generate adenosylcobalamin (Ado-cobalamin). Also synthesizes adenosylcobalamin 5'-phosphate from adenosylcobinamide-GDP and alpha-ribazole 5'-phosphate.
  Evidence for the pathway: by sequence model
